Reduction, Testosterone synthesis by ovarian theca cells
Key event 274, AOP-Wiki

Level of organisation: Cellular
Cell type: theca cell
Component: process testosterone biosynthetic process (GO:0061370), object testosterone (CHEBI:17347), action decreased
Upstream events: Reduction, Gonadotropins, circulating concentrations; Agonism, Androgen receptor
Downstream events: Reduction, 17beta-estradiol synthesis by ovarian granulosa cells
Taxa (evidence): fathead minnow (high), Fundulus heteroclitus (high)
Life stages: Adult, reproductively mature (high)
Sex: Female

Part of:
- Androgen receptor agonism leading to reproductive dysfunction (in repeat-spawning fish) (AOP 23, as key event)

How it works:
Testosterone is synthesized in ovarian theca cells through a series of enzyme catalyzed reactions that convert cholesterol to androgens (see KEGG reference pathway 00140 for details; www.genome.jp/kegg; (Payne and Hales 2004; Magoffin 2005; Young and McNeilly 2010). Binding of luteinizing hormone to luteinizing hormone receptors located on the surface of theca cell membranes leads to increased expression of steriodogenic cytochrome P450s, steroidogeneic acute regulatory protein, and consequent increases in androgen production (Payne and Hales 2004; Miller 1988; Miller and Strauss 1999).

How it is measured or detected:
Steroid production by isolated primary theca cells can be measured using radioimmunoassay or enzyme linked immunosorbent assay approaches (e.g., (Benninghoff and Thomas 2006; Campbell et al. 1998). However, the isolation and culture methods are not trivial. Similarly, development of immortalized theca cell lines has proven challenging (Havelock et al. 2004). Consequently, this key event is perhaps best evaluated by examining T production by intact ovarian tissue explants either exposed to chemicals in vitro (e.g., (Villeneuve et al. 2007; McMaster ME 1995) or in vivo (i.e., via ex vivo steroidogenesis assay; e.g., (Ankley et al. 2007)). Reductions in T production by ovarian tissue explants can indicate either direct inhibition of steriodogenic enzymes involved in T synthesis, or indirect impacts due to feedback along the hypothalamic-pituitary-gonadal axis (in cases where chemical exposures occur in vivo). However, because T synthesis in the theca cells is closely linked to estradiol (E2) synthesis by granulosa cells, reductions in T production by intact ovary tissue can also be due to increased aromatase activity and the resulting increased rate of converting T to E2.

Taxonomic applicability:
This key event is relevant to vertebrates and amphioxus, but not invertebrates.
- Cytochrome P45011a (Cyp11a), a rate limiting enzyme for the production of testosterone, is specific to vertebrates and amphioxus (Markov et al. 2009; Baker et al. 2011; Payne and Hales, 2004).
- Cyp11a does not occur in invertebrates, as a result, they do not synthesize testosterone, nor other steroid intermediates required for testosterone synthesis (Markov et al. 2009; Payne and Hales, 2004).
-

References:
- Ankley GT, Jensen KM, Kahl MD, Makynen EA, Blake LS, Greene KJ, et al. 2007. Ketoconazole in the fathead minnow (Pimephales promelas): reproductive toxicity and biological compensation. Environ Toxicol Chem 26(6): 1214-1223.
- Baker ME. 2011. Origin and diversification of steroids: Co-evolution of enzymes and nuclear receptors. Mol Cell Endocrinol 334: 14-20.
- Benninghoff AD, Thomas P. 2006. Gonadotropin regulation of testosterone production by primary cultured theca and granulosa cells of Atlantic croaker: I. Novel role of CaMKs and interactions between calcium- and adenylyl cyclase-dependent pathways. General and comparative endocrinology 147(3): 276-287.
- Campbell BK, Baird DT, Webb R. 1998. Effects of dose of LH on androgen production and luteinization of ovine theca cells cultured in a serum-free system. Journal of reproduction and fertility 112(1): 69-77.
- Havelock JC, Rainey WE, Carr BR. 2004. Ovarian granulosa cell lines. Molecular and cellular endocrinology 228(1-2): 67-78.
- Magoffin DA. 2005. Ovarian theca cell. The international journal of biochemistry & cell biology 37(7): 1344-1349.
- Markov GV, Tavares R, Dauphin-Villemant C, Demeneix BA, Baker ME, Laudet V. Independent elaboration of steroid hormone signaling pathways in metazoans. Proc Natl Acad Sci U S A. 2009 Jul 21;106(29):11913-8. doi: 10.1073/pnas.0812138106.
- McMaster ME MK, Jardine JJ, Robinson RD, Van Der Kraak GJ. 1995. Protocol for measuring in vitro steroid production by fish gonadal tissue. Canadian Technical Report of Fisheries and Aquatic Sciences 1961 1961: 1-78.
- Miller WL, Strauss JF, 3rd. 1999. Molecular pathology and mechanism of action of the steroidogenic acute regulatory protein, StAR. The Journal of steroid biochemistry and molecular biology 69(1-6): 131-141.
- Miller WL. 1988. Molecular biology of steroid hormone synthesis. Endocrine reviews 9(3): 295-318.
- Payne AH, Hales DB. 2004. Overview of steroidogenic enzymes in the pathway from cholesterol to active steroid hormones. Endocrine reviews 25(6): 947-970
- Villeneuve DL, Ankley GT, Makynen EA, Blake LS, Greene KJ, Higley EB, et al. 2007. Comparison of fathead minnow ovary explant and H295R cell-based steroidogenesis assays for identifying endocrine-active chemicals. Ecotoxicol Environ Saf 68(1): 20-32.
- Young JM, McNeilly AS. 2010. Theca: the forgotten cell of the ovarian follicle. Reproduction 140(4): 489-504.